Pathway figure: Long Non-Coding RNA HOXA10-AS Promotes the Migration and Invasion of Glioblastoma Cells by Serving as a Competing Endogenous RNA for miR-99a-3p to Upregulate ITGB5 Expression
Paper: Long Non-Coding RNA HOXA10-AS Promotes the Migration and Invasion of Glioblastoma Cells by Serving as a Competing Endogenous RNA for miR-99a-3p to Upregulate ITGB5 Expression. Yingjie Wang, et al. Oncol Res. 2025;33(12). PMC12712667, F6
Text mining of the figure suggests these Homo sapiens genes: EGFR, INSR, ITGB5, SRC, VEGFC, MRAS, PDPK1, PIP5K1C

Caption: Schematic overviews of the nine hub genes and their associated KEGG signaling pathways. Nine target mRNAs of miR-99a-3p related to migration and invasion are closely linked to eight major downregulated signaling pathways significantly affected by HOXA10-AS knockdown. (A) EGFR is involved in all eight pathways. (B) FGF is implicated in two pathways and influences INSR. (C) INSR is associated with two pathways. (D) ITGB5 is connected to four pathways. (E) SRC is involved in four pathways. (F) VEGFC is linked to four pathways. (G) MRAS is associated with three pathways. (H) PDPK1 is connected to three pathways. (I) PIP5K1C is involved in three pathways. Orange circles represent the mRNAs, and black arrows indicate the signaling pathways in which these mRNAs were involved
